Kinetic measurements of one enzymatic reaction
Homo sapiens: inositol-polyphosphate multikinase (EC 2.7.1.151), IPMK (Q8NFU5). Source: The human homolog of the rat inositol phosphate multikinase is an inositol 1,3,4,6-tetrakisphosphate 5-kinase (PMID 12223481).
  - forward direction; rate law Michaelis-Menten; recombinant; pH 7.2, 37 °C; Km(1D-myo-Inositol 1,3,4,6-tetrakisphosphate) 2.95e-07 M, Vmax/Km(1D-myo-Inositol 1,3,4,6-tetrakisphosphate) 6.5 l g^-1 s^-1, concentration(ATP) 0.005 M, Vmax 1.9e-06 mol s^-1 g^-1, concentration(1D-myo-Inositol 1,3,4,6-tetrakisphosphate) 5e-08 to 5e-07 M

Reaction: ATP + 1D-myo-Inositol 1,3,4,6-tetrakisphosphate <-> ADP + 1D-myo-Inositol 1,3,4,5,6-pentakisphosphate (SABIO-RK)